inhibin
Organism: Homo sapiens
Source: HGNC, functional category of intercellular communication
Parent category: ligand

Members (5):
1. INHA, INHBA, INHBB, INHBC, INHBE